Possible Homo sapiens genes, matched automatically to the figure's text: CTNNB1, AXIN1, APC

Caption: Separate PI3K and Wnt signaling pathways. GSK-3 is a key regulator in both the PI3K and Wnt signal transduction pathways. In the context of the myr-PDK-1 and PKB-DD transgenic ES cell lines, the PI3K signaling pathway does not cross talk with the canonical Wnt signaling pathway through GSK-3. APC, adenomatous polyposis coli; LRP, lipoprotein-related protein; GF, growth factor.
Paper: Activation of PDK-1 maintains mouse embryonic stem cell self-renewal in a PKB-dependent manner. L S Ling, et al. Oncogene. 2013 Nov 21;32(47):5397-5408. PMC3898101, F8
Pathway figure: Separate PI3K and Wnt signaling pathways
